A KEGG ortholog group

Name of this ortholog: small nucleolar RNA SNORA22
KEGG ortholog K26329
Symbol: SNORA22, ACA22

## Genes in model organisms
- Homo sapiens (human): SNORA22B, SNORA22C, 124900327, SNORA22
- Mus musculus (house mouse): Gm23245
- Rattus norvegicus (rat): Snora22c, 120098365
